CFHR3 mutation
KEGG variant 10878v1, Homo sapiens
Type: Loss of function
Gene: CFHR3  complement factor H related 3

Variations
* mutations; OmimVar: 605336

Networks
* Complement cascade (nt06513)

Diseases
* Age-related macular degeneration (H00821)
* Atypical hemolytic uremic syndrome (H01434)

References
* Park DH et al. The Challenges and Promise of Complement Therapeutics for Ocular Diseases. Front Immunol 10:1007 (2019) doi:10.3389/fimmu.2019.01007
* Avila Bernabeu AI et al. Atypical Hemolytic Uremic Syndrome: New Challenges in the Complement Blockage Era. Nephron 144:537-549 (2020) doi:10.1159/000508920
